Regulog: ZnuR - Thermotogales
Species: Thermotogales
Database: RegPrecise 3
Biological process: Zinc homeostasis
Regulator family: OmpR
Regulator type: Transcription factor
Regulation mode: activator
Genomes: Thermotoga sp. RQ2 (6 genes); Thermotoga maritima MSB8 (6 genes); Thermotoga neapolitana DSM 4359 (6 genes); Thermotoga petrophila RKU-1 (6 genes); Thermotoga naphthophila RKU-10 (6 genes)
Most common sites: TATACCATAATACGGTATA, TATACCATAATTCGGCATA

Regulated gene orthologs, most conserved first:
- zur (Zinc uptake transcriptional regulator, Fur family): 5 of 5 genomes (TRQ2_0825, TM0122, CTN_0567, Tpet_0802, Tnap_0752)
- znuA (Zinc uptake ABC transport system, zinc-binding protein): 5 of 5 genomes (TRQ2_0824, TM0123, CTN_0566, Tpet_0801, Tnap_0753)
- znuC (Zinc uptake ABC transport system, ATP-binding protein): 5 of 5 genomes (TRQ2_0823, TM0124, CTN_0565, Tpet_0800, Tnap_0754)
- znuB (Zinc uptake ABC transport system, permease protein): 5 of 5 genomes (TRQ2_0822, TM0125, CTN_0564, Tpet_0799, Tnap_0755)
- znuR (predicted zinc uptake two-component system response regulator, OmpR family): 5 of 5 genomes (TRQ2_0821, TM0126, CTN_0563, Tpet_0798, Tnap_0756)
- znuS (predicted zinc uptake two-component system histidine kinase): 5 of 5 genomes (TRQ2_0820, TM0127, CTN_0562, Tpet_0797, Tnap_0757)
